# glycine receptor alpha-4
KEGG ortholog K05271
Symbol: GLRA4

Functional classification:
- KEGG Orthology (KO) > Brite Hierarchies > Protein families: signaling and cellular processes > Ion channels
- Ion channels > Ligand-gated channels > Glycine

Genes in model organisms:
- Mus musculus (house mouse): Glra4
- Rattus norvegicus (rat): Glra4
- Danio rerio (zebrafish): glra4b, glra4a

Cross-references:
- GO: 0016934 0022824
- TC: 1.A.9.3

References:
- Yim PD et al. Novel expression of a functional glycine receptor chloride channel that attenuates contraction in airway smooth muscle. FASEB J 25:1706-17 (2011) PMID:21282206
- Harvey RJ et al. Glycine receptors containing the alpha4 subunit in the embryonic sympathetic nervous system, spinal cord and male genital ridge. Eur J Neurosci 12:994-1001 (2000) PMID:10762330
